Organism: Mus musculus

Ligands in cell-cell communication lists:
[this receptor] (Interleukin-13): listed by LIANA mouse consensus
Il4 (Interleukin-4): listed by LIANA mouse consensus

Receptor: Il13+Il13ra1+Il4ra